MNXR123758: reaction in the MetaNetX namespace

Reaction: H(+) (MNXM1) + (7E,9E,11Z,13E,15R)-(5S,6S)-5,6-epoxyicosa-15-hydroxy-7,9,11,13-tetraenoate (MNXM819445) + H2O (WATER) = 15-epi-lipoxin B4 (MNXM734307)
Mass and charge balanced.

The same reaction in each source database:
- MetaCyc RXN66-489: (7E,9E,11Z,13E,15R)-(5S,6S)-5,6-epoxyicosa-15-hydroxy-7,9,11,13-tetraenoate + H2O => 15 epi-lipoxin B4
